TMEM270 (Homo sapiens): relations recorded in Comparative Toxicogenomics Database
Gene-to-gene relations here were derived automatically, often by joining two papers through a shared chemical. They need not mean that one gene acts on the other.

TMEM270 is affected by 17beta-hydroxy-5alpha-androstan-3-one [PMID 17624924]; Arsenic [PMID 25304211]; BKM120 [PMID 36139627]; CGP 52608 [PMID 28238834]; aflatoxin B1 [PMID 30157460]; aldehyde [PMID 25014914]; benzo[a]pyrene [PMID 27901495]; benzo[e]pyrene [PMID 30157460]; butanal [PMID 26079696]; cadmium dichloride [PMID 26472689]; methapyrilene [PMID 30157460]; pentanal [PMID 26079696]; permethrin [PMID 37047231]; propanal [PMID 26079696]; silicon dioxide [PMID 25895662]; sotorasib [PMID 36139627]; trametinib [PMID 36139627].
TMEM270 is in a complex with RORA.